Pathway figure: Using synthetic DNA interstrand crosslinks to elucidate repair pathways and identify new therapeutic targets for cancer chemotherapy
Paper: Using synthetic DNA interstrand crosslinks to elucidate repair pathways and identify new therapeutic targets for cancer chemotherapy. Angelo Guainazzi, et al. Cell Mol Life Sci. ;67(21):3683-3697. PMC3732395, F3
Candidate Homo sapiens genes, from OCR of the figure and alias matching: XPC, NR1H2, FUS

Caption: In the replication-dependent pathway the lesion is detected when replication forks are blocked by the ICL. The replication fork initially pauses 20–40 nucleotides from the ICLs, and then approaches to the ICL, activating the FA pathway. The FA core complex ubiquitinates the FANCD2-FANCI complex, a step required for the endonucleases to incise the lagging strand on both sides of the ICL and REV1 and Polζ to extend the leading strand past the ICL. It is believed that HR and possibly NER then complete the process and restore the intact DNA seqeunce.In G0/G1, the ICL can also be recognized by an RNA polymerase during transcription or, depending on its structure by the NER damage recognition factor XPC-RAD23B. NER proteins are thought to be responsible to unhook the ICL initiating repair synthesis and carrying out TLS past the unhooked ICL in a manner dependent on ubiquitinated PCNA and a TLS polymerase (probably Rev1 and Polζ to bypass the lesion in an potentially error-prone manner. Finally, it is believed that the NER machinery eliminates the ICL remnant restoring the intact DNA.
